Organism: Lactobacillus delbrueckii subsp. bulgaricus (strain ATCC BAA-365 / Lb-18)

Sub-pathway: UDP from UMP (UMPK route)
Step 1 of 1: Uridylate kinase, gene pyrH (LBUL_1252), UniProt Q049U4, EC 2.7.4.22
  UMP + ATP = UDP + ADP [RHEA:24400]
  Regulation: Allosterically activated by GTP. Inhibited by UTP.
  Location: Cytoplasm
  Evidence for the pathway: by sequence model

Sub-pathway: CTP from UDP
Step 2 of 2: CTP synthase, gene pyrG (LBUL_0309), UniProt Q04C51, EC 6.3.4.2
  UTP + L-glutamine + ATP + H2O = CTP + L-glutamate + ADP + phosphate + 2 H(+) [RHEA:26426]
  L-glutamine + H2O = L-glutamate + NH4(+) [RHEA:15889]
  UTP + NH4(+) + ATP = CTP + ADP + phosphate + 2 H(+) [RHEA:16597]
  Regulation: Allosterically activated by GTP, when glutamine is the substrate; GTP has no effect on the reaction when ammonia is the substrate. The allosteric effector GTP functions by stabilizing the protein conformation that binds the tetrahedral intermediate(s) formed during glutamine hydrolysis. Inhibited by the product CTP, via allosteric rather than competitive inhibition.
  Function: Catalyzes the ATP-dependent amination of UTP to CTP with either L-glutamine or ammonia as the source of nitrogen. Regulates intracellular CTP levels through interactions with the four ribonucleotide triphosphates.
  Evidence for the pathway: by sequence model

Pathway: CTP biosynthesis via de novo pathway (pyrimidine metabolism) in Lactobacillus delbrueckii subsp. bulgaricus (strain ATCC BAA-365 / Lb-18).
